Ppp2r1a: innate immunity interactions
Curated in InnateDB. Organism: Mus musculus.

- Eed physically associates with Ppp2r1a (physical association). coimmunoprecipitation, stem cell, embryo, PMID 24457600